Fighting cancer via p53 pathway can be implemented at all levels: cell, protein, and gene
Key Players in the Mutant p53 Team: Small Molecules, Gene Editing, Immunotherapy. Vitaly Chasov, et al. Front Oncol. 2020;10:1460. PMC7461930, F2

Fighting cancer via p53 pathway can be implemented at all levels: cell, protein, and gene. (A) Cancer cells carrying mutant p53 can be targeted with immunotherapy using mutant p53-specific TILs or TCR-T cells. (B) At the protein level the DNA-binding and transcriptional functions of mutant p53 can be restored using small molecule re-activators that stabilize the protein in its active biological conformation. (C) At the gene level TP53 mutations can be repaired using CRISPR/Cas9 gene editing approaches such as HDR, Base editing and Prime editing. HDR, homology directed repair; HLA, human leukocyte antigen; PBL, peripheral blood lymphocyte; RT, reverse transcriptase; TCR, T cell receptor; TIL, tumor-infiltrating lymphocyte.
